KIR2DL1: pathway-derived functional interactions
Reactome functional interaction network. Organism: Homo sapiens.

KIR2DL1 is functionally linked, without direction, to [same complex, shared input] B2M, HLA-C.